Organism: Homo sapiens

Steps, following the curated links (steps without a link are placed after those that make their inputs):

1. Binding
Reaction: IGF-1 [extracellular] + IGF-1R [integral component of plasma membrane] => IGF-1:IGF-1R [plasma membrane]
Where:
  IGF-1: any of IGF1
  IGF-1R (as a complex) = complex of IGF-1R, IGF-1R
  IGF-1R: any of IGF1R
  IGF-1:IGF-1R = complex of IGF-1, IGF-1R
PMID: 16621671
Leads to: step 2

2. Autophosphorylation
Reaction: IGF-1R => IGF-1R_p {form 4}
Takes place in: integral component of plasma membrane
Where:
  IGF-1R_p {form 4} = complex of IGF-1R_p {phosphorylated at 1136, phosphorylated at 1135, phosphorylated at 1131, phosphorylated at 950}, IGF-1R_p {phosphorylated at 1136, phosphorylated at 1135, phosphorylated at 1131, phosphorylated at 950}
  IGF-1R_p: any of IGF1R
PMID: 17259557, 16621671
Leads to: step 8, step 3

3. Binding
Reaction: IGF-1R_p {form 2} [integral component of plasma membrane] + IRS-1 [cytosol] => IGF-1R_p:IRS-1 [plasma membrane]
Where:
  IGF-1R_p {form 2} = complex of IGF-1R_p {phosphorylated at 950, phosphorylated at 1136, phosphorylated at 1135, phosphorylated at 1131}, IGF-1R_p {phosphorylated at 950, phosphorylated at 1136, phosphorylated at 1135, phosphorylated at 1131}
  IRS-1: any of IRS1
  IGF-1R_p:IRS-1 = complex of IRS-1, IGF-1R_p {form 2}
PMID: 16818181, 17259557, 17020962, 7758431, 16621671
Leads to: step 4

4. Phosphorylation
Reaction: IRS-1 => IRS-1_p {phosphorylated}
Takes place in: plasma membrane (extrinsic to internal side of plasma membrane)
Catalysed by: IGF-1R_p {form 2} [integral component of plasma membrane]
Where:
  IRS-1_p: any of IRS1
PMID: 16621671, 7758431, 17055338
Leads to: step 7, step 5

5. Binding
Reaction: IRS-1_p {phosphorylated} [plasma membrane (extrinsic to internal side of plasma membrane)] + Grb2 [cytosol] => IGF-1R_p:IRS-1_p:Grb2:Sos [plasma membrane]
Where:
  Grb2: family of Homo sapiens GRB2; Caenorhabditis elegans sem-5; Drosophila melanogaster drk; Mus musculus Grb2; Xenopus laevis grb2.L
  IGF-1R_p:IRS-1_p:Grb2:Sos = complex of IGF-1R_p {form 2}, IRS-1_p {phosphorylated}, Grb2:Sos {form 1}
  Grb2:Sos {form 1} = complex of Sos, Grb2
  Sos: family of Homo sapiens SOS1, SOS2; Caenorhabditis elegans sos-1; Drosophila melanogaster Sos
PMID: 16621671, 7758431, 17113337
Leads to: step 6

6. Gdp-gtp exchange
Reaction: Ras:GDP {form 1} => Ras:GTP {form 1}
Takes place in: cytoplasmic side of plasma membrane
Regulated by: Sos [plasma membrane (extrinsic to internal side of plasma membrane)]
Where:
  Ras:GDP {form 1} = complex of GDP, Ras
  Ras: family of Homo sapiens KRAS, HRAS, NRAS; Caenorhabditis elegans let-60; Drosophila melanogaster Ras85D
  Ras:GTP {form 1} = complex of GTP, Ras
PMID: 17113337, 16621671
Leads to: step 12

7. Binding
Reaction: IGF-1R_p:IRS-1_p [plasma membrane] + PI3K {form 1} [cytosol] => IGF-1R_p:IRS-1_p:PI3K [plasma membrane]
Where:
  IGF-1R_p:IRS-1_p = complex of IGF-1R_p {form 1}, IRS-1_p {phosphorylated}
  IGF-1R_p {form 1} = complex of IGF-1R_p {phosphorylated at 1136, phosphorylated at 1135, phosphorylated at 1131, phosphorylated at 950}, IGF-1R_p {phosphorylated at 950, phosphorylated at 1136, phosphorylated at 1135, phosphorylated at 1131}
  PI3K {form 1} = complex of p110, p85
  p110: any of PIK3CD, PIK3CB, PIK3CA
  p85: any of PIK3R1, PIK3R2
  IGF-1R_p:IRS-1_p:PI3K = complex of IGF-1R_p {form 2}, PI3K {form 1}, IRS-1_p {phosphorylated}
PMID: 7758431, 16621671

8. Binding
Reaction: Shc [cytosol] + IGF-1R_p {form 2} [integral component of plasma membrane] => IGF-1R_p:Shc [plasma membrane]
Where:
  Shc: any of SHC3, SHC1, SHC2
  IGF-1R_p:Shc = complex of IGF-1R_p {form 2}, Shc
PMID: 17259557, 16621671
Leads to: step 9

9. Phosphorylation
Reaction: Shc => Shc_p {phosphorylated}
Takes place in: plasma membrane (extrinsic to internal side of plasma membrane)
Catalysed by: IGF-1R_p {form 2} [integral component of plasma membrane]
Where:
  Shc_p: any of SHC3, SHC1, SHC2
PMID: 16621671, 16818181, 17055338, 7758431
Leads to: step 10

10. Binding
Reaction: IGF-1R_p:Shc_p [plasma membrane] + Grb2:Sos {form 1} [cytosol] => IGF-1R_p:Shc_p:Grb2:Sos [plasma membrane]
Where:
  IGF-1R_p:Shc_p = complex of Shc_p {phosphorylated}, IGF-1R_p {form 3}
  IGF-1R_p {form 3} = complex of IGF-1R_p {phosphorylated at 950, phosphorylated at 1136, phosphorylated at 1135, phosphorylated at 1131}, IGF-1R_p {phosphorylated at 1131, phosphorylated at 950, phosphorylated at 1136, phosphorylated at 1135}
  IGF-1R_p:Shc_p:Grb2:Sos = complex of Shc_p {phosphorylated}, IGF-1R_p {form 2}, Grb2:Sos {form 1}
PMID: 16621671, 7758431, 17113337
Leads to: step 11

11. Gdp-gtp exchange
Reaction: Ras:GDP {form 1} => Ras:GTP {form 1}
Takes place in: cytoplasmic side of plasma membrane
Regulated by: Sos [plasma membrane (extrinsic to internal side of plasma membrane)]
PMID: 17113337, 16621671
Leads to: step 12

12. Activation
Reaction: Raf => Raf_act
Takes place in: cytosol
Regulated by: Ras:GTP {form 1} [cytoplasmic side of plasma membrane]
Where:
  Raf: family of Homo sapiens RAF1, BRAF, ARAF; Caenorhabditis elegans lin-45; Drosophila melanogaster Raf
  Raf_act: family of Homo sapiens RAF1, BRAF, ARAF; Caenorhabditis elegans lin-45; Drosophila melanogaster Raf
PMID: 7758431, 16621671

13. Binding
Reaction: IGFBP-3 + IGF-1 => IGF-1:IGFBP-3
Takes place in: extracellular
Where:
  IGFBP-3: any of IGFBP3
  IGF-1:IGFBP-3 = complex of IGFBP-3, IGF-1
PMID: 16818181, 17598937

14. Dissociation
Reaction: IGFBP-3 => cleaved IGFBP-3
Takes place in: extracellular
Catalysed by: PSA
Where:
  cleaved IGFBP-3: any of IGFBP3
  PSA: any of KLK3
PMID: 16818181, 1383255

15. Binding
Reaction: IGF-1 + IGFBP => IGF-1:IGFBP
Takes place in: extracellular
Where:
  IGFBP: any of IGFBP6, IGFBP2, IGFBP4, IGFBP3, IGFBP1, IGFBP5
  IGF-1:IGFBP = complex of IGFBP, IGF-1
PMID: 15935690, 16818181

Genes (sub-pathways included) (36): AKT1, AKT2, AKT3, ARAF, BRAF, ELK1, GRB2, HRAS, IGF1, IGF1R, IGFBP1, IGFBP2, IGFBP3, IGFBP4, IGFBP5, IGFBP6, IRS1, KLK3, KRAS, MAP2K1, MAP2K2, MAPK1, MAPK3, NRAS, PDPK1, PIK3CA, PIK3CB, PIK3CD, PIK3R1, PIK3R2, RAF1, SHC1, SHC2, SHC3, SOS1, SOS2
Drosophila melanogaster genes: Akt, Dsor1, Pdk1, Raf, Ras85D, Sos, drk, rl
Mus musculus genes: Grb2
Caenorhabditis elegans genes: akt-1, let-60, lin-45, mek-2, mpk-1, pdk-1, sem-5, sos-1
Xenopus laevis genes: grb2.L

Pathway: IGF1 signaling pathway ( IGF1 signaling pathway )
INOH (Pathway Commons 12) MI0027277

Contains the pathways:
- AKT(PKB) activation signaling ( IGF1 signaling pathway )
- ERK cascade ( IGF1 signaling pathway )

PMID: 7758431, 17020962, 16818181, 16621671